Pathway figure: Boosting Clear Cell Renal Carcinoma-Specific Drug Discovery Using a Deep Learning Algorithm and Single-Cell Analysis
Paper: Boosting Clear Cell Renal Carcinoma-Specific Drug Discovery Using a Deep Learning Algorithm and Single-Cell Analysis. Yishu Wang, et al. Int J Mol Sci. 2024 Apr;25(7):4134. PMC11012314, F7
Candidate Homo sapiens genes, from OCR of the figure and alias matching: HIF1A, EGLN1, EGLN2, EGLN3, FH, ARNT, CREBBP, EP300, VHL, RBX1, ELOC, CUL2, ELOB, PRCC, TFE3, CDKN1A, COL21A1, TFEB, CTSK, CADM2, SLC2A1, VEGFA, TGFB1, PDGFB, TGFA, DVL2, DIAPH1, TGFB2, BIRC7, TGFB3, EGF

Caption: (A) The pathway that EPAS1 takes part in. (B) Structural domain of the protein EPAS1.
